# N1a-N1b:*-C5a:C1b-C1b; N1a-N1b:*-C5a:C1b-C1b
KEGG reaction class RC03386 (atom-type changes at the reaction centre, the different atoms and the matched atoms)

Substrate-product pairs:
  Spermidine / N1,N8-Bis(4-coumaroyl)spermidine
  Spermidine / N1,N8-Bis(sinapoyl)spermidine

Reactions:
  2 Sinapoyl-CoA + Spermidine <=> 2 CoA + N1,N8-Bis(sinapoyl)spermidine (R11199)
  2 p-Coumaroyl-CoA + Spermidine <=> 2 CoA + N1,N8-Bis(4-coumaroyl)spermidine (R11200)
